Chlorofluoromethane
KEGG compound C19362

Properties
  Formula: CH2ClF
  Exact mass: 67.9829
  Mol weight: 68.48

Cross-references
  CAS: 593-70-4
  PubChem: 124490034
  ChEBI: 82418
